Carteolol
KEGG compound C06874

Properties:
- Formula: C16H24N2O3
- Exact mass: 292.1787
- Mol weight: 292.37

Comment:
- Same as: D07624

Cross-references:
- CAS: 51781-06-7
- PubChem: 9091
- ChEBI: 3437
- J-GLOBAL: J13.087G
